L-lysine biosynthesis via DAP pathway in Shewanella sp. (strain DB6705)

Class: Amino-acid biosynthesis

Sub-pathway: (S)-tetrahydrodipicolinate from L-aspartate
Step 2 of 4: Aspartate-semialdehyde dehydrogenase, gene asd, UniProt Q56732, EC 1.2.1.11
  L-aspartate 4-semialdehyde + phosphate + NADP(+) = 4-phospho-L-aspartate + NADPH + H(+) [RHEA:24284]
  Evidence for the pathway: by sequence model
